Organisms with evidence: Arabidopsis thaliana col
Source: MetaCyc

Reactions in order:
1. L-dihomomethionine + 2 oxygen + 2 reduced [NADPH-hemoprotein reductase] => (E)-5-(methylsulfanyl)pentanal oxime + 3 H2O + CO2 + 2 oxidized [NADPH-hemoprotein reductase] (EC 1.14.14.42)
   enzyme: CYP79F1 dihomomethionine monooxygenase [Arabidopsis thaliana], encoded by CYP79F1 (At1g16410)
2. (E)-5-(methylsulfanyl)pentanal oxime + oxygen + a reduced [NADPH-hemoprotein reductase] => 1-(methylsulfanyl)-5-aci-nitropentane + an oxidized [NADPH-hemoprotein reductase] + H2O
   enzyme: CYP83A1 monooxygenase [Arabidopsis thaliana], encoded by CYP83A1 (At4g13770)
3. 1-(methylsulfanyl)-5-aci-nitropentane + glutathione => (E)-1-(glutathion-S-yl)-N-hydroxy-ω-(methylsulfanyl)pentan-1-imine + H2O (spontaneous)
   enzyme: Cytochrome P450 83A1 [Arabidopsis thaliana], encoded by CYP83A1 (At4g13770)
4. (E)-1-(glutathion-S-yl)-N-hydroxy-ω-(methylsulfanyl)pentan-1-imine + H2O => (E)-1-(L-cysteinylglycin-S-yl)-N-hydroxy-ω-(methylsulfanyl)pentan-1-imine + L-glutamate (EC 3.4.19.16)
   enzyme: 5-methylthiopentylhydroximoyl-glutathione γ-glutamyl peptidase [Arabidopsis thaliana], encoded by GGP1 (At4g30530)
5. (E)-1-(L-cysteinylglycin-S-yl)-N-hydroxy-ω-(methylsulfanyl)pentan-1-imine + H2O => (E)-1-(L-cystein-S-yl)-N-hydroxy-ω-(methylsulfanyl)pentan-1-imine + glycine (EC 3.4.13.23)
   no enzyme is linked to this step in the database
6. (E)-1-(L-cystein-S-yl)-N-hydroxy-ω-(methylsulfanyl)pentan-1-imine + H2O => (E)-ω-(methylsulfanyl)pentyl-thiohydroximate + pyruvate + ammonium (EC 4.4.1.13)
   enzyme: (E)-1-(L-cystein-S-yl)-N-hydroxy-ω-(methylsulfanyl)pentan-1-imine C-S lyase [Arabidopsis thaliana], encoded by SUR1 (At2g20610); cofactors: pyridoxal 5'-phosphate
7. (E)-1-(L-cysteinylglycin-S-yl)-N-hydroxy-ω-(methylsulfanyl)pentan-1-imine + H2O => (E)-ω-(methylsulfanyl)pentyl-thiohydroximate + L-seryl-glycine (EC 4.4.1.M2)
   enzyme: (E)-1-(glycylcystein-S-yl)-5-(methylthio)-pentylhydroximate C-S lyase [Arabidopsis thaliana], encoded by SUR1 (At2g20610); cofactors: pyridoxal 5'-phosphate
   follows step 4
8. UDP-α-D-glucose + (E)-ω-(methylsulfanyl)pentyl-thiohydroximate => H+ + 4-(methylsulfanyl)butyl-desulfoglucosinolate + UDP (EC 2.4.1.195)
   enzyme: UDP-glucose:5-methylthiopentylhydroximate S-glucosyltransferase [Arabidopsis thaliana], encoded by UGT74B1 (At1g24100)
   follows step 6
9. 3'-phosphoadenylyl-sulfate + 4-(methylsulfanyl)butyl-desulfoglucosinolate => adenosine 3',5'-bisphosphate + H+ + 4-(methylsulfanyl)butyl-glucosinolate (EC 2.8.2.38)
   enzyme: 4-methylthiobutyldesulfoglucosinolate sulfotransferase [Arabidopsis thaliana], encoded by SOT17 (At1g18590)
   enzyme: 4-(methylthio)butyldesulfoglucosinolate sulfotransferase [Arabidopsis thaliana], encoded by SOT18 (At1g74090)
10. 4-(methylsulfanyl)butyl-glucosinolate + oxygen + NADPH + H+ => glucoraphanin + H2O + NADP+ (EC 1.14.13.237)
   enzyme: 4-(methylthio)butylglucosinolate S-oxygenase [Arabidopsis thaliana], encoded by GS-OX2 (At1g62540), GS-OX4 (At1g62570), GS-OX1 (At1g65860), GS-OX3 (At1g62560)
11. glucoraphanin + oxygen => H+ + gluconapin + methanesulfonate (EC 1.14.11.M8)
   enzyme: 4-(methylsulfinyl)butyl glucosinolate dioxygenase [Arabidopsis thaliana], encoded by AOP2 (Q945B5)
12. gluconapin + oxygen + a reduced unknown electron carrier => ξ-progoitrin + H2O + an oxidized unknown electron carrier
   enzyme: 3-butenylglucosinolate 2-hydroxylase [Arabidopsis thaliana], encoded by GSL-OH (At2g25450)
13. ξ-progoitrin + benzoyl-CoA => 2-benzoyloxy-3-butenylglucosinolate + coenzyme A
   no enzyme is linked to this step in the database
14. ξ-progoitrin + sinapoyl-CoA => 2-sinapoyloxy-3-butenylglucosinolate + coenzyme A
   no enzyme is linked to this step in the database
   follows step 12
15. glucoraphanin => 4-hydroxybutylglucosinolate
   no enzyme is linked to this step in the database
   follows step 10
16. 4-hydroxybutylglucosinolate + benzoyl-CoA => 4-benzoyloxybutylglucosinolate + coenzyme A
   no enzyme is linked to this step in the database
17. 4-hydroxybutylglucosinolate + sinapoyl-CoA => 4-sinapoyloxybutylglucosinolate + coenzyme A
   no enzyme is linked to this step in the database
   follows step 15

Genes (13): CYP79F1, CYP83A1, GGP1, SUR1, UGT74B1, SOT17, SOT18, GS-OX2, GS-OX4, GS-OX1, GS-OX3, AOP2, GSL-OH

This is the pathway glucosinolate biosynthesis from dihomomethionine

Identifier: PWYQT-4471
Synonyms: test
Pathway class: Glucosinolate Biosynthesis
Linked pathways: 6-(methylsulfanyl)-2-oxohexanoate -> aliphatic glucosinolate biosynthesis, side chain elongation cycle
Expected taxonomic range: Brassicales
References: PMID 19483696, 18799661, 20303821

Summary:
Glucosinolates are nitrogen and sulfur containing secondary metabolites found mainly in the order Capparales, which includes crop plants such as oilseed rape, and the model plant Arabidopsis of the Brassicaceae family. Glucosinolates play an important role in plant defense. They also give the typical sharp taste and odor to many members of the Brassicaceae family such as mustard.

Glucosinolates are derived from amino acids including methionine, phenylalanine and tyrosine, or tryptophan and are grouped into aliphatic, aromatic, and indolic glucosinolates, respectively. Most of our knowledge on glucosinolate metabolism came from studies in Arabidopsis. Arabidopsis accumulates over 30 different glucosinolates, of which the majority are aliphatic glucosinolates derived from chain elongated methionine (range from homomethionine to hexahomomethionine) (compare aliphatic glucosinolate biosynthesis, side chain elongation cycle). The profile of these glucosinolates varies a lot among Arabidopsis ecotypes, a result of allelic variation of the genes involved in glucosinolate biosynthesis.

The conversion of aldoxime to thiohydroximate in glucosinolate biosynthesis involves the incorporation of reduced sulfur. Cysteine was previously suggested to be the sulfur-donor. Recent evidence indicates, however, glutathione is more likely to be the sulfur-donating molecule [PMID 19483696].
